Molecular Phenotyping of Immune Cells from Young NOD Mice Reveals Abnormal Metabolic Pathways in the Early Induction Phase of Autoimmune Diabetes
Molecular Phenotyping of Immune Cells from Young NOD Mice Reveals Abnormal Metabolic Pathways in the Early Induction Phase of Autoimmune Diabetes. Jian Wu, et al. PLoS One. 2012;7(10):e46941. PMC3469658, F4

The merged network was generated from the list of transcripts differentially expressed in 4 week-old NOD mice compared to both control strains, NON and C57BL/6. The list was selected from a hierarchical cluster of 189 genes that had highly significant expression differences between strains at 4 weeks. The genes derived from our uploaded gene list (focus genes) are represented by gray icons. White icons represent genes (or endogenous chemicals) derived solely from the IPA knowledge base and that could be algorithmically connected to the focus genes.

Candidate Homo sapiens genes, from OCR of the figure and alias matching: STK25, AKAP12, IL15, SELL, AR, NOS2, HNF4A, TP53, TNF, TIA1, BRD2, EGFR, PHGDH, CRBN, TREML2, CAPG, GNG11, PLEKHA2, SNX6, SNX2
